Type: protein
Organism: Homo sapiens

Targets:
[this protein] down-regulates the activity of PRKACA by binding. PMID 26687711
[this protein] down-regulates the activity of PRKACB by binding. PMID 26687711
[this protein] up-regulates the activity of [this protein] by phosphorylation at Ser114. PMID 15822905

Regulator: PRKAR2B
Identifier: P31323
Protein name: cAMP-dependent protein kinase type II-beta regulatory subunit